Putrescine
Organism: Mus musculus

Receptors in cell-cell communication lists:
Kcnj4 (Inward rectifier potassium channel 4): listed by MEBOCOST; metabolite channel
Slc22a4 (Solute carrier family 22 member 4): listed by MEBOCOST; metabolite transporter